# Clathrin interactor 1 (gene CLINT1, UniProt A7Z035, BMDBP02585)

Organism: Bos taurus
Type: enzyme
General function: Involved in lipid binding
Specific function: Binds to membranes enriched in phosphatidylinositol 4,5-bisphosphate (PtdIns(4,5)P2). May have a role in transport via clathrin-coated vesicles from the trans-Golgi network to endosomes. Stimulates clathrin assembly (By similarity).

## Associated metabolites
Hydrogen phosphate